PRRG4 (Homo sapiens): relations recorded in Comparative Toxicogenomics Database
Gene-to-gene relations here were derived automatically, often by joining two papers through a shared chemical. They need not mean that one gene acts on the other.

PRRG4 has its expression controlled by NOG [PMID 27188386]; TGFB1 [PMID 30165855].
PRRG4 is affected by 14-Deoxy-11,12-didehydroandrographolide [PMID 22101062]; 17beta-estradiol [PMID 30165855]; 2,3,7,8-tetrachlorodibenzodioxine [PMID 22298810]; CGP 52608 [PMID 28238834]; Copper [PMID 20971185]; N(alpha)-methyl-L-tryptophan [PMID 31054353]; Resveratrol [PMID 23557933]; Vincristine [PMID 23649840]; Vitamin E [PMID 19244175]; aflatoxin B1 [PMID 27153756]; aristolochic acid A [PMID 33212167]; benzo[a]pyrene [PMID 27901495]; benzo[a]pyrene diol epoxide I [PMID 20018196]; bisphenol A [PMID 25181051, 26063408, 29275510, 32145629, 35479511]; cadmium dichloride [PMID 26472689]; dorsomorphin [PMID 27188386]; entinostat [PMID 26272509, 27188386]; ethanol [PMID 28986285]; ethyl methanesulfonate [PMID 23649840]; formaldehyde [PMID 23649840]; methyl methanesulfonate [PMID 23649840]; methylmercury chloride [PMID 28001369]; nickel atom [PMID 25583101]; nickel sulfate [PMID 22714537]; paclitaxel [PMID 19682730].
PRRG4 is affected by paracetamol [PMID 29067470]; perfluorooctane-1-sulfonic acid [PMID 27153767]; silicon dioxide [PMID 25895662]; sodium arsenite [PMID 29301061]; sodium dodecyl sulfate [PMID 31734321]; sulforaphane [PMID 31838189]; trichostatin A [PMID 24935251]; triclosan [PMID 30510588]; urethane [PMID 28818685]; valproic acid [PMID 24383497, 26272509, 27188386, 29154799]; zoledronic acid [PMID 20977926].
PRRG4 is in a complex with RORA.